Reaction: L-Tyrosine + O2 + Tetrahydrobiopterin <-> L-Dopa + 4a-Hydroxytetrahydrobiopterin (SABIO-RK)

Bos taurus: tyrosine 3-monooxygenase (EC 1.14.16.2), TH (P17289). Source: Short and long term regulation of catecholamine biosynthetic enzymes by angiotensin in cultured adrenal medullary cells. Molecular mechanisms and nature of second messenger systems (PMID 1968464).
  - Tetrahydrobiopterin + O2 + L-Tyrosine => L-Dopa + 4a-Hydroxytetrahydrobiopterin; tissue adrenal medulla; rate law Michaelis-Menten; recombinant; pH 7, 37 °C; concentration(L-Tyrosine) 5e-05 M, Vmax 5.567e+04 ± 1.633e+04 mol s^-1 g^-1, Km(Tetrahydrobiopterin) 8.33e-07 ± 1.14e-07 M, concentration(Tetrahydrobiopterin) 1e-07 to 2e-06 M
  - O2 + Tetrahydrobiopterin + L-Tyrosine => L-Dopa + 4a-Hydroxytetrahydrobiopterin; tissue adrenal medulla; rate law Michaelis-Menten; recombinant; pH 7, 37 °C; concentration(L-Tyrosine) 5e-05 M, Vmax 6.367e+04 ± 3000 mol s^-1 g^-1, concentration(Tetrahydrobiopterin) 1e-07 to 2e-06 M, Km(Tetrahydrobiopterin) 4.78e-07 ± 1e-08 M
  - Tetrahydrobiopterin + O2 + L-Tyrosine => 4a-Hydroxytetrahydrobiopterin + L-Dopa; tissue adrenal medulla; rate law Michaelis-Menten; recombinant; pH 7, 37 °C; Vmax 8.5e+04 ± 2000 mol s^-1 g^-1, Km(Tetrahydrobiopterin) 8.44e-07 ± 8e-09 M, concentration(Tetrahydrobiopterin) 1e-07 to 2e-06 M, concentration(L-Tyrosine) 5e-05 M
Homo sapiens: tyrosine 3-monooxygenase (EC 1.14.16.2), TH (P07101). Source: Effect of metals and phenylalanine on the activity of human tryptophan hydroxylase-2: comparison with that on tyrosine hydroxylase activity (PMID 16581181).
  - L-Tyrosine + O2 + Tetrahydrobiopterin => 4a-Hydroxytetrahydrobiopterin + L-Dopa; tissue brain; inhibited by L-Phenylalanine; rate law Mixed inhibition; recombinant; pH 7, 37 °C; Ki(L-Phenylalanine) 0.000736 M, concentration(L-Tyrosine) 0 to 0.0004 M, concentration(L-Phenylalanine) 0 to 0.0002 M, Ki(L-Phenylalanine) 0.000103 M, concentration(Tetrahydrobiopterin) 0.001 M
  - L-Tyrosine + Tetrahydrobiopterin + O2 => 4a-Hydroxytetrahydrobiopterin + L-Dopa; tissue brain; rate law Allosteric feedback inhibition; recombinant; pH 7, 37 °C; concentration(L-Tyrosine) 0 to 0.0004 M, Vmax 4.333e-06 mol s^-1 g^-1, concentration(Tetrahydrobiopterin) 0.001 M, Km(L-Tyrosine) 1.7e-05 M, Ki(L-Tyrosine) 0.000227 M
Mucuna pruriens var. utilis: tyrosine 3-monooxygenase (EC 1.14.16.2). Source: Identification and optimization of tyrosine hydroxylase activity in Mucuna pruriens DC. var. utilis (PMID 20300771).
  - Tetrahydrobiopterin + O2 + L-Tyrosine => L-Dopa + 4a-Hydroxytetrahydrobiopterin; tissue leaf; cofactor 6,7-Dimethyl-tetrahydropteridine; rate law Michaelis-Menten; pH 7, 37 °C; concentration(unknown compound) 0.004 mg/ml, concentration(6,7-Dimethyl-tetrahydropteridine) 0.0002 M, Km(L-Tyrosine) 0.0008086 M, Vmax 0.001262 mol s^-1 g^-1, concentration(L-Tyrosine) 3.125e-05 to 0.002 M
  - Tetrahydrobiopterin + L-Tyrosine + O2 => 4a-Hydroxytetrahydrobiopterin + L-Dopa; tissue leaf; cofactor 6,7-Dimethyl-tetrahydropteridine; rate law Michaelis-Menten; pH 7, 37 °C; Vmax 0.001892 mol s^-1 g^-1, concentration(L-Tyrosine) 0.001 M, concentration(unknown compound) 0.004 mg/ml, Km(6,7-Dimethyl-tetrahydropteridine) 4.1e-06 M, concentration(6,7-Dimethyl-tetrahydropteridine) 0 to 0.000312 M
Rattus norvegicus: tyrosine 3-monooxygenase (EC 1.14.16.2), Th (P04177). Source: Mutation to phenylalanine of tyrosine 371 in tyrosine hydroxylase increases the affinity for phenylalanine (PMID 9819237).
  - O2 + Tetrahydrobiopterin + L-Tyrosine => L-Dopa + 4a-Hydroxytetrahydrobiopterin; cofactor Fe2+; rate law Michaelis-Menten; recombinant; pH 7.1, 30 °C; Km(Tetrahydrobiopterin) 2.7e-05 ± 7e-06 M, concentration(L-Tyrosine) 0.00016 M, concentration(Fe2+) 1e-05 M
  - O2 + Tetrahydrobiopterin + L-Tyrosine => 4a-Hydroxytetrahydrobiopterin + L-Dopa; cofactor Fe2+; concentration(Fe2+) 1e-05 M, Km(Tetrahydrobiopterin) 5.3e-05 ± 7e-06 M, concentration(L-Tyrosine) 0.00016 M